Antigens, Helminth
Rattus norvegicus, Comparative Toxicogenomics Database, MeSH D000947

Effects on cell and tissue processes:
- [Antigens, Bacterial co-treated with Antigens, Helminth] affects the reaction [Nitroprusside results in increased vasodilation], in Nasal Septum, Veins (PMID 21108952)
- Antigens, Helminth affects the reaction [[Antigens, Bacterial co-treated with Antigens, Helminth] affects the reaction [Nitroprusside results in increased vasodilation]], in Nasal Septum, Veins (PMID 21108952)
- Glyburide inhibits the reaction [Antigens, Helminth affects the reaction [[Antigens, Bacterial co-treated with Antigens, Helminth] affects the reaction [Nitroprusside results in increased vasodilation]]], in Nasal Septum, Veins (PMID 21108952)
- Tetraethylammonium inhibits the reaction [Antigens, Helminth affects the reaction [[Antigens, Bacterial co-treated with Antigens, Helminth] affects the reaction [Nitroprusside results in increased vasodilation]]], in Nasal Septum, Veins (PMID 21108952)
